MNXR151583: 3-oxo-5alpha-steroid:(acceptor) delta4-oxidoreductase

Reaction: AH2 (MNXM1102421) + 7alpha,12alpha-dihydroxycholest-4-en-3-one (MNXM741570) = A (MNXM35) + 7alpha,12alpha-Dihydroxy-5alpha-cholestan-3-one (MNXM740558)
Not balanced or not checked.
Compounds:
- AH2 (MNXM1102421; seedM:cpd11610)
- 7alpha,12alpha-dihydroxycholest-4-en-3-one (MNXM741570; chebi:28477), C27H44O3, charge 0, SMILES CC(C)CCC[C@@H](C)[C@H]1CC[C@H]2[C@@H]3[C@H](O)CC4=CC(=O)CC[C@]4(C)[C@H]3C[C@H](O)[C@]12C
- A (MNXM35; chebi:13193), H4*, charge 0, SMILES [H][*]([H])([H])[H]
- 7alpha,12alpha-Dihydroxy-5alpha-cholestan-3-one (MNXM740558; keggC:C05458), C27H46O3, charge 0, SMILES CC(C)CCC[C@@H](C)[C@H]1CC[C@H]2[C@@H]3[C@H](O)C[C@H]4CC(=O)CC[C@]4(C)[C@H]3C[C@H](O)[C@]12C
EC numbers: 1.3.99.5 (3-oxo-5alpha-steroid 4-dehydrogenase (acceptor))

The same reaction in each source database:
- ModelSEED rxn06795 (3-oxo-5alpha-steroid:(acceptor) delta4-oxidoreductase; R04827): 7alpha,12alpha-Dihydroxycholest-4-en-3-one + AH2 = 7alpha,12alpha-Dihydroxy-5alpha-cholestan-3-one + A
